tartrate dehydratase

Organism: Escherichia coli K-12

Subunits:
L(+)-tartrate dehydratase subunit alpha (ttdA, UniProt P05847), EC 4.2.1.32. Involved in lyase activity. (R,R)-tartrate = oxaloacetate + H(2)O.
L(+)-tartrate dehydratase subunit beta (ttdB, UniProt P0AC35), EC 4.2.1.32. Involved in hydro-lyase activity. (R,R)-tartrate = oxaloacetate + H(2)O.

Reactions catalysed:
Tartaric acid => Oxalacetic acid + Water